Lead, cadmium, zinc and mercury-transporting ATPase (zntA, b3469, UniProt P37617)

Organism: Escherichia coli K-12 MG1655
EC: 7.2.2.-, 7.2.2.12, 7.2.2.21
Location: Cell inner membrane; Multi-pass membrane protein
General function: Involved in nucleotide binding
Specific function: Involved in export of lead, cadmium, zinc and mercury

Reactions:
ADP + Phosphate + 4 Hydrogen ion + Heme + Nickel(2+) + Iron chelate + Taurine + Molybdate + Magnesium + Fe3+ + Potassium + Polyamine + vitamin B12 + Sulfate + glycerol-3-phosphate + Phosphonate + D-Maltose <=> Adenosine triphosphate + 3 Hydrogen ion + Water (R00086; PMID 21988831)
Adenosine triphosphate + Water + Cd(2+)(In) => ADP + Inorganic phosphate + Cd(2+)(Out)
Adenosine triphosphate + Water + Zn(2+)(In) => ADP + Inorganic phosphate + Zn(2+)(Out)

Metabolites:
Adenosine triphosphate; ADP; Cadmium; Copper; Hydrogen ion; Inorganic phosphate; Nickel; Phosphate; Water; Zinc

Gene Ontology:
Component: cell part; integral to membrane; intrinsic to membrane; membrane; membrane part
Function: adenyl nucleotide binding; adenyl ribonucleotide binding; ATP binding; ATPase activity, coupled to transmembrane movement of ions; ATPase activity, coupled to transmembrane movement of ions, phosphorylative mechanism; binding; catalytic activity; cation binding; cation transmembrane transporter activity; hydrolase activity; hydrolase activity, acting on acid anhydrides; hydrolase activity, acting on acid anhydrides, catalyzing transmembrane movement of substances; hydrolase activity, acting on acid anhydrides, in phosphorus-containing anhydrides; ion binding; ion transmembrane transporter activity; metal ion binding; metal ion transmembrane transporter activity; nucleoside binding; purine nucleoside binding; substrate-specific transmembrane transporter activity; transmembrane transporter activity; transporter activity
Process: ATP biosynthetic process; cation transport; cellular nitrogen compound metabolic process; establishment of localization; ion transport; metabolic process; metal ion transport; nitrogen compound metabolic process; nucleobase, nucleoside and nucleotide metabolic process; nucleobase, nucleoside, nucleotide and nucleic acid metabolic process; nucleoside phosphate metabolic process; nucleotide metabolic process; purine nucleoside triphosphate biosynthetic process; purine nucleotide biosynthetic process; purine nucleotide metabolic process; purine ribonucleoside triphosphate biosynthetic process; transport

References:
PMID 12417201, PMID 9364914, PMID 9278503, PMID 15919996, PMID 16738553, PMID 9405611, PMID 10660539, PMID 8041620